Phosphatidylserine synthase 1 (PTDSS1, UniProt P48651)

Organism: Homo sapiens
EC: 2.7.8.29;2.7.8.-

Reactions catalysed
PC(16:0/16:0) => PS(16:0/16:0)

Function
Catalyzes a base-exchange reaction in which the polar head group of phosphatidylethanolamine (PE) or phosphatidylcholine (PC) is replaced by L-serine. In membranes, PTDSS1 catalyzes mainly the conversion of phosphatidylcholine. Also converts, in vitro and to a lesser extent, phosphatidylethanolamine.